Regulon: T-box(Arg) regulon
Species: Clostridium botulinum A str. ATCC 3502
Database: RegPrecise 3
Biological process: Amino acid metabolism
Effector: Arg-tRNA
Regulator family: RF00230
Regulog: T-box(Arg) - Clostridiaceae
Regulator type: RNA regulatory element
Size: 1 genes in 1 operons
Method: comparative genomics reconstruction; positions are relative to the first gene's start codon

Regulated operons:
- argS. Element: GTATTATTATTTAGT... at -236 (score 28.1). Genes: argS (CBO1072): Arginyl-tRNA synthetase (EC 6.1.1.19).
